Organism: Mus musculus

Ligands in cell-cell communication lists:
Flrt2 (Leucine-rich repeat transmembrane protein FLRT2): listed by CellChatDB v2, ConnectomeDB2025; ADGRL signalling; cell-cell contact; inferred from the human pair; PMID 25728924, 34022279, 27091502, 35907405, 34581723
Tenm2 (Teneurin-2): listed by CellChatDB v2, ConnectomeDB2025; ADGRL signalling; cell-cell contact; inferred from the human pair; PMID 25728924, 34022279, 27091502, 35907405, 24273166
Tenm4 (Teneurin-4): listed by CellChatDB v2, ConnectomeDB2025; ADGRL signalling; cell-cell contact; inferred from the human pair; PMID 25728924, 34022279, 27091502, 35907405, 24273166
Flrt1 (Leucine-rich repeat transmembrane protein FLRT1): listed by CellChatDB v2; ADGRL signalling; cell-cell contact; PMID 25728924, 34022279, 27091502, 35907405
Flrt3 (Leucine-rich repeat transmembrane protein FLRT3): listed by CellChatDB v2; ADGRL signalling; cell-cell contact; PMID 25728924, 34022279, 27091502, 35907405
Shank1 (SH3 and multiple ankyrin repeat domains protein 1): listed by Cain 2020
Tenm1 (Teneurin-1): listed by CellChatDB v2; ADGRL signalling; cell-cell contact; PMID 25728924, 34022279, 27091502, 35907405
Tenm2+Flrt3: listed by CellChatDB v2; ADGRL signalling; cell-cell contact; PMID 25728924, 34022279, 27091502, 35907405
Tenm3 (Teneurin-3): listed by CellChatDB v2; ADGRL signalling; cell-cell contact; PMID 25728924, 34022279, 27091502, 35907405

Receptor: Adgrl2
Protein name: Adhesion G protein-coupled receptor L2